Possible Homo sapiens genes, matched automatically to the figure's text: ME1, FASN, IDH1, PC, BAX, UCP3, UCP2, CPT1C

Caption: A schematic representation of the metabolic routes interconnected with fatty acid oxidation (FAO) is shown. Central metabolic processes are depicted such as glycolysis, the pentose phosphate pathway (PPP), the Krebs cycle, the electron transport chain (ETC) and FAO. Fatty acids for FAO can either be of extracellular origin (through a first shortening in the peroxisomal FAO for very long fatty acids) or be obtained through the metabolism of triglycerides from lipid droplets. The fate of FAO products is summarized. NADH and FADH2 are oxidized in the ETC for ATP production and acetyl CoA enters the Krebs cycle to produce citrate, which can be exported to the cytoplasm to engage NADPH-producing reactions. Importantly, the accumulation of fatty acids that do not undergo β-oxidation can induce lipotoxicity. Of note, FAO-independent activities of components in this route are depicted. Dashed arrows represent indirect effects or serial reactions. 6PGLDH, 6-phosphogluconate dehydrogenase; α-KG, α-ketoglutarate; ACC, acetyl CoA carboxylase; AMPK, AMP kinase; CPT1, carnitine palmitoyltransferase; FASN, fatty acid synthase; G6PDH, glucose-6-phosphate dehydrogenase; IDH1, isocitrate dehydrogenase 1; ME1, malic enzyme; PC, pyruvate carboxylase; PDK, pyruvate dehydrogenase (PDH) kinase; PEP, phosphoenol pyruvate; PPAR, peroxisome proliferator-activated receptor; UCP, uncoupling protein.
Paper: Cancer metabolism: fatty acid oxidation in the limelight. Arkaitz Carracedo, et al. Nat Rev Cancer. ;13(4):227-232. PMC3766957, Figure 2
Pathway figure: Cancer metabolism: fatty acid oxidation in the limelight
